# KAT6B
Organism: Homo sapiens
Modification: acetylation
Protein name: Histone acetyltransferase KAT6B

Substrates and sites (the sources may list a subunit or partner of the modifying enzyme):
1. TP53: Lys120 [SIGNOR; PMID 23431171]; Lys382 [SIGNOR; PMID 23431171]